A KEGG ortholog group

Pathways
Hormone signaling (map04081)
TGF-beta signaling pathway (map04350)
Signaling pathways regulating pluripotency of stem cells (map04550)

Diseases
Primary pulmonary hypertension (H01619)
Pulmonary arterial hypertension (H01621)

This ortholog is mothers against decapentaplegic homolog 9.
KEGG ortholog K16791
Symbol: SMAD9, SMAD8

Genes in model organisms
Homo sapiens (human): SMAD9
Mus musculus (house mouse): Smad9
Rattus norvegicus (rat): Smad9
Danio rerio (zebrafish): smad9

Cross-references
GO: 0070410

References
Santibanez JF et al. TGF-beta/TGF-beta receptor system and its role in physiological and pathological conditions. Clin Sci (Lond) 121:233-51 (2011) doi:10.1042/CS20110086
